EPB41L1 mutation
KEGG variant 2036v1, Homo sapiens
Type: Loss of function
Gene: EPB41L1  erythrocyte membrane protein band 4.1 like 1

[Variations]
  mutations; OmimVar: 602879

[Networks]
  IgSF CAM signaling (nt06546)

[Diseases]
  Autosomal dominant intellectual developmental disorder (H00773)

[References]
  Hamdan FF et al. Excess of de novo deleterious mutations in genes associated with glutamatergic systems in nonsyndromic intellectual disability. Am J Hum Genet 88:306-16 (2011) doi:10.1016/j.ajhg.2011.02.001
